Idarubicin hydrochloride (JP19/USP)
KEGG drug D01747
Also called: Idamycin (TN)

Properties
Formula: C26H27NO9. HCl
Exact mass: 533.1453
Mol weight: 533.95

Efficacy
Antineoplastic, Topoisomerase II inhibitor

Diseases
Acute myeloid leukemia

Targets
TOP2

Class
Antineoplastic
DG01682  Anthracycline antineoplastic
DG01529  Topoisomerase inhibitor
DG01527  Topoisomerase II inhibitor

Classification
Anatomical Therapeutic Chemical (ATC) classification > L ANTINEOPLASTIC AND IMMUNOMODULATING AGENTS > L01 ANTINEOPLASTIC AGENTS > L01D CYTOTOXIC ANTIBIOTICS AND RELATED SUBSTANCES > L01DB Anthracyclines and related substances > L01DB06 Idarubicin
USP drug classification > Antineoplastics > Molecular Target Inhibitors > Topoisomerase Inhibitors > Idarubicin
Therapeutic category of drugs in Japan > 4  Agents affecting cellular function > 42  Antineoplastics > 423  Antibiotics > 4235  Anthracycline antibiotics
Drug groups > Antineoplastic > DG01682  Anthracycline antineoplastic > DG00700  Idarubicin
Drug groups > Antineoplastic > DG01529  Topoisomerase inhibitor > DG01527  Topoisomerase II inhibitor > DG00700  Idarubicin
Target-based classification of drugs > Enzymes > Isomerases (EC5) > DNA topoisomerase > TOP2
Drugs listed in the Japanese Pharmacopoeia > Chemicals

Comment
Therapeutic category: 4235
ATC code: L01DB06
Chemical structure group: DG00700
Product (DG00700): D01747<JP/US>

Cross-references
CAS: 57852-57-0
PubChem: 7848810
ChEBI: 31686
LigandBox: D01747
J-GLOBAL: J300.178D
